# References for The Two TMS Maurer's Cleft Protein (MC-2TM) Family (TC 9.B.187)

Tsarukyanova, I., J.A. Drazba, H. Fujioka, S.P. Yadav, and T.Y. Sam-Yellowe. (2009). Proteins of the Plasmodium falciparum two transmembrane Maurer's cleft protein family, PfMC-2TM, and the 130 kDa Maurer's cleft protein define different domains of the infected erythrocyte intramembranous network. Parasitol Res 104: 875-891.
Warncke, J.D. and H.P. Beck. (2019). Host Cytoskeleton Remodeling throughout the Blood Stages of Plasmodium falciparum. Microbiol. Mol. Biol. Rev. 83:.